Reaction: N(6)-[(R)-dihydrolipoyl]-L-lysyl-[protein] (MNXM1090137) + acetyl-CoA (MNXM1104266) = N(6)-[(R)-S(8)-acetyldihydrolipoyl]-L-lysyl-[protein] (MNXM1090138) + CoA (MNXM727276)
Not balanced or not checked.
Compounds:
- N(6)-[(R)-dihydrolipoyl]-L-lysyl-[protein] (MNXM1090137; rheaG:10475)
- acetyl-CoA (MNXM1104266; chebi:57288), C23H34N7O17P3S, charge -4, SMILES CC(=O)SCCNC(=O)CCNC(=O)[C@H](O)C(C)(C)COP(=O)([O-])OP(=O)([O-])OC[C@H]1O[C@@H](N2C=NC3=C2N=CN=C3N)[C@H](O)[C@@H]1OP(=O)([O-])[O-]
- N(6)-[(R)-S(8)-acetyldihydrolipoyl]-L-lysyl-[protein] (MNXM1090138; rheaG:10478)
- CoA (MNXM727276; chebi:57287), C21H32N7O16P3S, charge -4, SMILES CC(C)(COP(=O)([O-])OP(=O)([O-])OC[C@H]1O[C@@H](N2C=NC3=C2N=CN=C3N)[C@H](O)[C@@H]1OP(=O)([O-])[O-])[C@@H](O)C(=O)NCCC(=O)NCCS

The same reaction in each source database:
- Rhea: N(6)-[(R)-dihydrolipoyl]-L-lysyl-[protein] + acetyl-CoA = N(6)-[(R)-S(8)-acetyldihydrolipoyl]-L-lysyl-[protein] + CoA

Names: dihydrolipoyllysine-residue acetyltransferase
EC numbers: 2.3.1.12 (dihydrolipoyllysine-residue acetyltransferase)
Source identifiers: Rhea 17017
MetaNetX MNXR165845
